Pregnan-21-ol (cpd00662) in ModelSEED biochemistry

formula C21H36O, charge 0, mass 304.0; SMILES C[C@]12CC[C@H]3[C@@H](CCC4CCCC[C@@]43C)[C@@H]1CC[C@@H]2CCO; InChIKey DBMUNIJZUYVPCQ-XFNFOBRPSA-N

Synonyms: 2-[(10,13-dimethyl-2,3,4,5,6,7,8,9,10,11,12,13,14,15,16,17-hexadecahydro-1H-cyclopenta[a]phenanthren-17-yl)]ethanol; 5-beta-Pregnan-21-ol

KEGG C00892; MetaCyc PREGNAN-21-OL; ChEBI 15938

Formed in:
- NADPH + H+ + Pregnan-21-al <=> NADP + Pregnan-21-ol (rxn02180, EC 1.1.1.151)
Consumed in:
- NAD + Pregnan-21-ol <=> NADH + H+ + Pregnan-21-al (rxn02179, EC 1.1.1.150)